propionyl-CoA(4-) (Homo sapiens): relations recorded in Recon X
These relations were computed from reaction records, so a cited paper may support only one of the underlying steps.

propionyl-CoA(4-) is produced from (S)-methylmalonyl-CoA(5-) [PMID 12123667, 12955715]; 2-methyl-3-oxopropanoate [PMID 1527093, 10947204]; 2-methylacetoacetyl-CoA(4-) [PMID 676035]; 2-oxobutanoate [PMID 283398, 2649080, 3718468, 9381974]; 3alpha,7alpha,12alpha-trihydroxy-24-oxo-5beta-cholestan-26-oyl-CoA(4-); 3alpha,7alpha-dihydroxy-5beta-cholest-24-enoyl-CoA [PMID 1703300]; 3alpha,7alpha-dihydroxy-5beta-cholestan-26-oyl-CoA [PMID 1121274, 3746130, 6378901, 10706581, 12543708]; FAD [PMID 2565344]; O-propanoylcarnitine [PMID 4475632, 5810070, 12133002]; carbon dioxide [PMID 1703300]; coenzyme A(4-) [PMID 283398, 676035, 1121274, 1527093, 1679347, 1703300 and 33 more]; pentanoyl-CoA; pristanoyl-CoA [PMID 1679347, 7487879, 8188243, 11591435, 12814641, 15599942]; propanoyl-AMP [PMID 1924964, 2009071, 2884217, 7341659, 10843999]; propionate [PMID 10843999, 11013297, 11150295, 12623130].
propionyl-CoA(4-) is used to produce (S)-methylmalonyl-CoA(5-) [PMID 3460076, 8188292]; 2-methylacetoacetyl-CoA(4-) [PMID 676035]; 2-methylcitrate(3-) [PMID 426765, 4507604]; 2-oxobutanoate [PMID 283398, 2649080, 3718468, 9381974]; 3alpha,7alpha-dihydroxy-5beta-cholestan-26-oyl-CoA [PMID 1121274, 3746130, 6378901, 10706581, 12543708]; O-propanoylcarnitine [PMID 4475632, 5810070, 12133002]; acryloyl-CoA(4-) [PMID 2565344, 3035565, 3597357, 4062874, 7698750, 8276399 and 4 more]; coenzyme A(4-) [PMID 283398, 426765, 676035, 1121274, 1924964, 2009071 and 24 more]; propanoyl-AMP [PMID 1924964, 2009071, 2884217, 7341659, 10843999]; propionate [PMID 11013297]; ubiquinol-10 [PMID 3597357, 4062874, 10502673].
propionyl-CoA(4-) reacts with (R)-carnitine [PMID 3759988, 4475632, 5810070, 7654220, 7829107, 11257506 and 2 more]; FAD [PMID 2565344, 3035565, 7698750, 8276399, 12359132, 12359260 and 1 more]; Oxaloacetate [PMID 426765, 4507604]; acetyl-CoA(4-) [PMID 676035]; adenosine 5'-monophosphate [PMID 1924964, 2009071, 2884217, 7341659, 10843999]; carbon dioxide [PMID 283398, 2649080, 3718468, 9381974]; chenodeoxycholoyl-CoA [PMID 1121274, 3746130, 6378901, 10706581, 12543708]; coenzyme Q10 [PMID 3597357, 4062874, 10502673]; hydrogencarbonate [PMID 3460076, 8188292].